Organism: Bradyrhizobium diazoefficiens (strain JCM 10833 / BCRC 13528 / IAM 13628 / NBRC 14792 / USDA 110)

Sub-pathway: CO(2) and formate from oxalate
Step 1 of 2: Formyl-CoA:oxalate CoA-transferase, gene frc (bll3156), UniProt Q89QH2, EC 2.8.3.16
  formyl-CoA + oxalate = oxalyl-CoA + formate [RHEA:16545]
  Function: Involved in the catabolism of oxalate and in the adapatation to low pH via the induction of the oxalate-dependent acid tolerance response (ATR). Catalyzes the transfer of the CoA moiety from formyl-CoA to oxalate (By similarity).
  Evidence for the pathway: by sequence model

Pathway: oxalate degradation (metabolic intermediate degradation) in Bradyrhizobium diazoefficiens (strain JCM 10833 / BCRC 13528 / IAM 13628 / NBRC 14792 / USDA 110).
